Relations of Homo sapiens MPHOSPH10P1 in Comparative Toxicogenomics Database, through Pathway Commons

MPHOSPH10P1 is affected by all-trans-retinoic acid [PMID 33167477].